Diagram summarizing the reviewed mechanisms by which CCR9 induces different aspects of tumor metastasis
CCR9 in cancer: oncogenic role and therapeutic targeting. Zhenbo Tu, et al. J Hematol Oncol. 2016;9:10. PMC4754913, Fig. 3

Diagram summarizing the reviewed mechanisms by which CCR9 induces different aspects of tumor metastasis. a The interaction of CCL25 and CCR9 can induce tumor metastasis via the RAS-MAPK-MMP pathway, the RhoA-Rock-MLC pathway, and ezrin signaling. b CCR9-high-expressing tumor cells are targeted to the small intestine and gastrointestinal tract by CCL25/CCR9 signaling. The solid arrows indicate that these signaling pathways have confirmed; the dashed arrows show that these signaling pathways need to be further validation

Text mining of the figure suggests these Homo sapiens genes: CCL25, CCR9, RHOA
